# hsa-miR-769-5p

Organism: Homo sapiens
Source: DIANA-TarBase

Experimentally supported targets (49):
SERPINA1, ZFP36, ICAM1, MAP2K2, IBA57, HDAC1, RAI14, ENSG00000182217, TNRC6A, STIP1, UBTD2, EDARADD, TNKS, GLB1, COL4A6, RICTOR, HYCC1, ZFYVE16, NSMCE3, AHNAK2, NTN4, LAMB1, ARL1, PTPN6, NUP153,
LTAP1, TEX261, SLIT2, PANK3, PSMD1, CDC50A, GIGYF2, SRRM2, KMT2E, DPH5, RFWD3, SPEN, CDK6, TSKU, DFFA, PLCG1, TIMP2, ABLIM1, SASH1, IER3, GSK3B, DSG2, WASF2, H1-2
